# PTPRN2
Organism: Homo sapiens
Identifier: Q92932
Protein name: Receptor-type tyrosine-protein phosphatase N2

Regulation collected from pathway and interaction resources:
NR1I2 (Nuclear receptor subfamily 1 group I member 2) induces transcription of PTPRN2 [HTRI, HTRIdb, DoRothEA confidence D; PMID 19129222]
hsa-miR-335 targets the mRNA of PTPRN2 [miRTarBase; PMID 18185580]
Binding partners, no direction known: CKAP5 [HPRD, SPIKE; PMID 12421765, 17145710]; SPTBN4 [HPRD, SPIKE; PMID 11086001, 16713569]; UBQLN4 [HPRD, SPIKE; PMID 16713569]

Intercellular roles and location: cell surface, extracellular, intracellular, plasma membrane transmembrane, receptor, transmembrane, transmembrane predicted